Automatic matches of the figure's words to Homo sapiens gene names (unchecked): CDK4, CCND1, DUSP5, RAB27A

Caption: Crucial miRNAs impacting CD133 and cell cycle regulation (By Figdraw.). In the G1 phase, CD133 is positively correlated with miR-150, which interacts with CDKI to influence the cell cycle. miR-150 and miR-142-3p down-regulate CCND1 expression, while miR-142-3p and miR-134-3p are negatively correlated with CD133 expression. In addition, miR-150 down-regulates c-MYB protein levels, and miR-134-3p inhibits RAB27A expression. During the S phase, miR-363-3p and miR-95 regulate each other along with CD133. Overexpression of HIF-2α increases miR-363-3p expression, and miR-95 negatively regulates DUSP5. DUSP5 can activate MAPK pathway. A small amount of curcumin can suppress CCND1, CDK4, and CD133 expression, resulting in G2/M phase arrest. Moreover, CD133 inhibits miR-374a, which in turn suppresses CCND1 and CDK4 expression. Knocking out METTL3 caused cell cycle arrest in the G2/S phase in CD133+ cancer stem cells
Paper: Unveiling the impact of CD133 on cell cycle regulation in radio- and chemo-resistance of cancer stem cells. Luyao Wu, et al. Front Public Health. 2025;13(NA). PMC11839412, F3
Pathway figure: Crucial miRNAs impacting CD133 and cell cycle regulation (By Figdraw
